A human gene variant entry

Variations:
* mutations; OmimVar: 191350

Networks:
* N-Glycan biosynthesis (nt06015)

Diseases:
* Congenital disorders of glycosylation type I (H00118)

The variant described above: ALG7 deficiency
KEGG variant 1798v1, Homo sapiens
Type: Loss of function
Gene: DPAGT1  UDP-N-acetylglucosamine--dolichyl-phosphate N-acetylglucosaminephosphotransferase

References:
* Wu X et al. Deficiency of UDP-GlcNAc:Dolichol Phosphate N-Acetylglucosamine-1 Phosphate Transferase (DPAGT1) causes a novel congenital disorder of Glycosylation Type Ij. Hum Mutat 22:144-50 (2003) PMID:12872255
